Organism: Schizosaccharomyces pombe (strain 972 / ATCC 24843) (Fission yeast)

Sub-pathway: protoheme from protoporphyrin-IX
Step 1 of 1: Ferrochelatase, mitochondrial, gene hem15, UniProt O59786, EC 4.98.1.1
  heme b + 2 H(+) = protoporphyrin IX + Fe(2+) [RHEA:22584]
  Cofactors: [2Fe-2S] cluster
  Location: Mitochondrion inner membrane. Cytoplasm. Nucleus

Pathway: protoheme biosynthesis (porphyrin-containing compound metabolism) in Schizosaccharomyces pombe (strain 972 / ATCC 24843) (Fission yeast).
